Emamectin: biotransformation pathway (enviPath, EAWAG-SOIL)

Mixture of 1a(>90%) and 1b (<10%). Laboratory environmental fate and behaviour studies were generally conducted with both 14C- and 3H-labelled emamectin benzoate B1a, the major component of emamectin benzoate. Due to the similarity of the structures of emamectin bezoate B1a and emamectin benzoate B1b both components are considered to follow equivalent metabolic pathways and to show similar behaviour in all environmental compartments. This hypothesis is supported by the results of a soil metabolism study by Clark (2003) in which a similar degradation pattern was observed for emamectin benzoate B1a and emamectin benzoate B1b. It is therefore concluded that the results derived from studies conducted with emamectin benzoate B1a, the major component of emamectin benzoate, are also representative for emamectin benzoate B1b. Under aerobic conditions in viable soils emamectin benzoate is extensively degraded under the formation of multiple metabolites and carbon dioxide as the terminate product. Oxidation in the C-8a position was the favourite degradation step in most soils with 8a-OH MAB1a as major metabolite approaching levels of up to 11.1% AR and 8a-oxo MAB1a es the succeeding degradate peaking at 4.5% AR. A further major metabolite, i.e. N-nitroso MAB1a resulting from the modification of the methylamino-moiety in the C-4 position, was found at maximum levels of 15.3% AR. The metabolite MFB1a occurred a a lower level with a maximum of 6.1% AR and exceeding of 5% at 2 consecutive timepoints. In addition to these metabolites, more than 30 discrete peaks were found in soil extracts at individual levels of less than 5% AR. Five of them were identified as FAB1a, AB1a, MSB1a, aglycone, and a carboxylic acid of the cleaved macrocycle. The non-extractable residues reached their maximum level at 27.8%. There is evidence that the metabolic pathway of emamectin benzoate in microbially active soils proceeds via the following steps: hydroxylation at the C-8a position to give 8a-OH MAB1a and further oxidation at this position to 8a-oxo MAB1a. The methylamino moiety at the C-4 position is also prone to modification resulting in formylethyl- (NOA 415692), formylamino- (NOA 415693), and N-nitroso- (NOA 459720) derivatives of the parent compound. A further degradation process is the successive cleavage of saccharide rings yielding the monosaccharide (NOA 419150) and the aglycone (NOA 419153). Due to the presence of additional labile bonds, these primary and secondary residues are subject to further transformations to multiple small polar compounds, resulting from fragmentation of the central macrocyclic lactone skeleton and surrounding saccharide and spiroketal structure by microbially mediated oxidative and/or hydrolytic mechanisms. Changing the exposure conditions of emamectin benzoate on soil from darkness to light resulted in a similar metabolic pattern with the exception that the 8,9-Z isomer of MAB1a (8,9-Z-MAB1a) was formed as additional degradate. However, under irradiated conditions the rate of degradation was enhanced by a factor of 2. Changing from aerobic to anaerobic conditions resulted in a significant decrease in the efficiency of degradation of MAB1a indicating that aerobic micoorganisms can be considered the key factor in soil degradation of emamectin benzoate.